MNXR139812: reaction in the MetaNetX namespace

Reaction: 2 H(+) (MNXM1) + 2-(2-carboxy-4-methylthiazol-5-yl)ethyl phosphate (MNXM4961) + AMP (MNXM728294) = ADP-5-ethyl-4-methylthiazole-2-carboxylate (MNXM722955) + H2O (WATER)
Mass and charge balanced.
Compounds:
- H(+) (MNXM1; mnx:PROTON), H, charge 1, SMILES [H+]
- 2-(2-carboxy-4-methylthiazol-5-yl)ethyl phosphate (MNXM4961; chebi:62890), C7H7NO6PS, charge -3, SMILES CC1=C(CCOP(=O)([O-])[O-])SC(C(=O)[O-])=N1
- AMP (MNXM728294; chebi:456215), C10H12N5O7P, charge -2, SMILES NC1=NC=NC2=C1N=CN2[C@@H]1O[C@H](COP(=O)([O-])[O-])[C@@H](O)[C@H]1O
- ADP-5-ethyl-4-methylthiazole-2-carboxylate (MNXM722955; chebi:139151), C17H19N6O12P2S, charge -3, SMILES CC1=C(CCOP(=O)([O-])OP(=O)([O-])OC[C@H]2O[C@@H](N3C=NC4=C3N=CN=C4N)[C@H](O)[C@@H]2O)SC(C(=O)[O-])=N1
- H2O (WATER; mnx:WATER), H2O, charge 0, SMILES [H]O[H]

The same reaction in each source database:
- KEGG R10711: ADP-5-ethyl-4-methylthiazole-2-carboxylate + H2O <=> 2-(2-Carboxy-4-methylthiazol-5-yl)ethyl phosphate + AMP
- ModelSEED rxn40448: H2O + 2-carboxylate-4-methyl-5-beta-(ethyl adenosine 5-diphosphate) thiazole = AMP + 2 H+ + 2-(2-Carboxy-4-methylthiazol-5-yl)ethyl phosphate
